# References for The Chromogranin B/Secretogranin-1 (CB/S1) Family (TC 1.A.139)

Jiang, Q.X. and G. Yadav. (2022). The mechanisms of chromogranin B-regulated Cl- homeostasis. Biochem Soc Trans 50: 1659-1672.